Pathway figure: Plasma Proteomic Profiling in Hereditary Breast Cancer Reveals a BRCA1-Specific Signature: Diagnostic and Functional Implications
Paper: Plasma Proteomic Profiling in Hereditary Breast Cancer Reveals a BRCA1-Specific Signature: Diagnostic and Functional Implications. Domenica Scumaci, et al. PLoS One. 2015;10(6):e0129762. PMC4465499, Fig 4
Possible Homo sapiens genes, matched automatically to the figure's text: ADIPOQ, FGG, FGA, ACD, MGMT, RARA, INS, MAP7, MYCN, HSF1, PAK3

Caption: (A) List of networks generated from IPA and significantly modulated (log p-value) in healthy carrier vs. controls. Top network (B) 1 and (C) 2.
